Cromakalim
Canis lupus familiaris, Comparative Toxicogenomics Database, MeSH D019806

Effects on cell and tissue processes:
- Cromakalim results in decreased regulation of blood pressure, in Blood Vessels (PMID 1689412)
- Cromakalim results in decreased regulation of blood pressure, in Cardiovascular System (PMID 11028734)
- Cromakalim affects regulation of membrane potential, in Heart, Purkinje Fibers, Cells, Cultured (PMID 1698129)
- Cromakalim inhibits the reaction [Cesium affects regulation of membrane potential], in Heart, Purkinje Fibers, Cells, Cultured (PMID 1698129)
- Cromakalim inhibits the reaction [Quinidine affects regulation of membrane potential], in Heart, Purkinje Fibers, Cells, Cultured (PMID 1698129)
- Cromakalim inhibits the reaction [sematilide affects regulation of membrane potential], in Heart, Purkinje Fibers, Cells, Cultured (PMID 1698129)
- Cromakalim results in increased vasodilation, in Lung, Blood Vessels (PMID 9105237, 9579512)
- Cromakalim results in increased vasodilation, in Cardiovascular System (PMID 11028734)
- Desflurane inhibits the reaction [Cromakalim results in increased vasodilation], in Lung, Blood Vessels (PMID 9579512)
- Enflurane inhibits the reaction [Cromakalim results in increased vasodilation], in Lung, Blood Vessels (PMID 9105237)
- Glyburide inhibits the reaction [Cromakalim results in increased vasodilation], in Lung, Blood Vessels (PMID 9105237)
- Halothane inhibits the reaction [Cromakalim results in increased vasodilation], in Lung, Blood Vessels (PMID 9105237)
- Isoflurane promotes the reaction [Cromakalim results in increased vasodilation], in Cardiovascular System (PMID 11028734)
- Prazosin inhibits the reaction [Desflurane inhibits the reaction [Cromakalim results in increased vasodilation]], in Lung, Blood Vessels (PMID 9579512)
